One subsystem of OptFlux repository model iMH805_775, a genome-scale metabolic model of Saccharomyces cerevisiae: 9 reactions.

1. O-Phospho-4-hydroxy-L-threonine:2-oxoglutarate aminotransferase, EC 2.6.1.52
   L-Glutamate + 2-Oxo-3-hydroxy-4-phosphobutanoate <=> 2-Oxoglutarate + O-Phospho-4-hydroxy-L-threonine  (cytoplasm)

2. pyridoxine kinase
   ATP + Pyridoxine <=> ADP + H+ + Pyridoxine 5'-phosphate  (cytoplasm)

3. pyridoxine 5'-phosphate oxidase, EC 1.4.3.5
   O2 + Pyridoxine 5'-phosphate <=> Hydrogen peroxide + Pyridoxal 5'-phosphate  (cytoplasm)

4. pyridoxamine 5'-phosphate oxidase, EC 1.4.3.5
   H2O + O2 + Pyridoxamine 5'-phosphate <=> Hydrogen peroxide + Ammonium + Pyridoxal 5'-phosphate  (cytoplasm)

5. pyridoxal kinase
   ATP + Pyridoxal <=> ADP + H+ + Pyridoxal 5'-phosphate  (cytoplasm)

6. pyridoxine oxidase, EC 1.4.3.5
   O2 + Pyridoxine <=> Hydrogen peroxide + Pyridoxal  (cytoplasm)

7. pyridoxal oxidase, EC 1.4.3.5
   2 H2O + Ammonium + 0.5 O2 + Pyridoxal <=> 2 Hydrogen peroxide + Pyridoxamine  (cytoplasm)

8. hypothetical enyme
   H2O + Pyridoxamine 5'-phosphate <=> Phosphate + Pyridoxamine  (cytoplasm)

9. pyridoxamine kinase
   ATP + Pyridoxamine <=> ADP + H+ + Pyridoxamine 5'-phosphate  (cytoplasm)

Subsystem: Pyridoxine Metabolism